RHEA:68424: (3R)-3-hydroxy-10'-apo-beta-carotenal + O2 = 4,9-dimethyldodeca-2,4,6,8,10-pentaenedial + (3R)-hydroxy-beta-ionone

Left side:
- (3R)-3-hydroxy-10'-apo-beta-carotenal [(3R)-3-hydroxy-10'-apo-β-carotenal]: CHEBI:177902; formula C27H36O2, charge 0; SMILES CC1=C(/C=C/C(C)=C/C=C/C(C)=C/C=C/C=C(C)/C=C/C=O)C(C)(C)C[C@H](O)C1
- O2 [dioxygen]: CHEBI:15379; formula O2, charge 0; SMILES O=O
Right side:
- 4,9-dimethyldodeca-2,4,6,8,10-pentaenedial: CHEBI:53171; formula C14H16O2, charge 0; SMILES CC(/C=C/C=O)=C\C=C\C=C(C)\C=C\C=O
- (3R)-hydroxy-beta-ionone [(3R)-hydroxy-β-ionone]: CHEBI:53173; formula C13H20O2, charge 0; SMILES CC(=O)/C=C/C1=C(C)C[C@@H](O)CC1(C)C
Reaction SMILES (left to right): [H]C(=O)/C=C/C(C)=C/C=C/C=C(C)/C=C/C=C(C)/C=C/C1=C(C)C[C@@H](O)CC1(C)C.O=O>>[H]C(=O)/C=C/C(C)=C/C=C/C=C(C)/C=C/C([H])=O.CC(=O)/C=C/C1=C(C)C[C@@H](O)CC1(C)C
Status: approved, chemically balanced.
Comment: RHEA:68424 part of RHEA:26393

Enzymes curated in Swiss-Prot (5 proteins, 5 organisms):
- Mus musculus (Mouse): Bco2, Carotenoid-cleaving dioxygenase, mitochondrial (Q99NF1; physiological direction left-to-right; experimental; PMID:21106934)
- Mustela putorius furo (European domestic ferret) (Mustela furo): BCO2, Carotenoid-cleaving dioxygenase, mitochondrial (Q6QT07; physiological direction left-to-right; experimental; PMID:21081106)
- Homo sapiens (Human): BCO2, Carotenoid-cleaving dioxygenase, mitochondrial (Q9BYV7; physiological direction left-to-right; by similarity)
- Macaca fascicularis (Crab-eating macaque) (Cynomolgus monkey): BCO2, Carotenoid-cleaving dioxygenase, mitochondrial (Q8HXG8; physiological direction left-to-right; by similarity)
- Pongo abelii (Sumatran orangutan) (Pongo pygmaeus abelii): BCO2, Carotenoid-cleaving dioxygenase, mitochondrial (Q5RF16; physiological direction left-to-right; by similarity)

Literature: PMID:21106934, PMID:21081106
